Reaction: SGFRKWA (MNXM1137605) + SWTSAVLQ (MNXM1137606) = SWTSAVLQSGFRKWA (MNXM1137607) + H2O (WATER)
Not balanced or not checked.
Compounds:
- SGFRKWA (MNXM1137605; sabiorkM:32531)
- SWTSAVLQ (MNXM1137606; sabiorkM:32532)
- SWTSAVLQSGFRKWA (MNXM1137607; sabiorkM:32533)
- H2O (WATER; mnx:WATER), H2O, charge 0, SMILES [H]O[H]

The same reaction in each source database:
- SABIO-RK: H2O + SWTSAVLQSGFRKWA = SGFRKWA + SWTSAVLQ

Names: SARS coronavirus main proteinase
EC numbers: 3.4.22.69 (SARS coronavirus main proteinase)
Source identifiers: SABIO-RK 15963
MetaNetX MNXR195319
